# VAPB-PTPIP51 complex
Type: complex
Organism: Homo sapiens
Identifier: SIGNOR-C275
Members: VAPB, RMDN3

Targets:
1. VAPB-PTPIP51 complex (complex) up-regulates Excitatory_synaptic_transmission (phenotype) (indirect). PMID 30841933